Organism: Thiobacillus denitrificans (strain ATCC 25259 / T1)

Member: Elongation factor P, gene efp (Tbd_0857), UniProt Q3SKH1
  Location: Cytoplasm
  Function: Involved in peptide bond synthesis. Stimulates efficient translation and peptide-bond synthesis on native or reconstituted 70S ribosomes in vitro. Probably functions indirectly by altering the affinity of the ribosome for aminoacyl-tRNA, thus increasing their reactivity as acceptors for peptidyl transferase.
  Evidence for the pathway: by sequence model

Pathway: polypeptide chain elongation (protein biosynthesis) in Thiobacillus denitrificans (strain ATCC 25259 / T1).
